Reaction: L-glutamate (MNXM741173) + S-(methylmercury)-L-cysteinylglycine (MNXM818992) = methylmercury-S-glutatione (MNXM818991) + H2O (WATER)
Mass and charge balanced.

The same reaction in each source database:
- MetaCyc: methylmercury-S-glutatione + H2O => S-(methylmercury)-L-cysteinylglycine + L-glutamate
- ModelSEED: H2O + methylmercury-S-glutatione = L-Glutamate + S-(methylmercury)-L-cysteinylglycine

Names: glutathione gamma-glutamate hydrolase
EC numbers: 3.4.19.13 (glutathione gamma-glutamate hydrolase)
Source identifiers: MetaCyc RXN-19602, ModelSEED rxn48249
MetaNetX MNXR187886
